Curated chemical-gene interactions, Comparative Toxicogenomics Database
Organism: Homo sapiens

The compound results in increased expression of mRNA:
- ALOX5, ANXA1, BST1, BTG1, CD48, DUSP6, IFI6, IL32, LASP1, LGALS3BP, OLIG2, PDE4B, PPIG, PTGS1, PTPRC, RAB31, RAC2, S100P, TIMP2, TNFAIP2 (PMID 16129123)
- CDKN1A, ITGAM (PMID 18242698)

The compound results in decreased expression of mRNA:
- ETS2, PTPN3, RABEPK, TFDP2 (PMID 16129123)
- SOX2 (PMID 25672400)

The compound results in increased expression of protein:
- S100P (PMID 16129123)

Interactions in context:
- [the compound co-treated with Sirolimus] results in increased expression of CCNG2 mRNA (PMID 18754885)
- 2-(2-amino-3-methoxyphenyl)-4H-1-benzopyran-4-one inhibits the reaction [the compound promotes the reaction [lithocholic acid acetate results in increased expression of CDKN1A mRNA]] (PMID 18242698)
- 2-(2-amino-3-methoxyphenyl)-4H-1-benzopyran-4-one inhibits the reaction [the compound results in increased expression of CDKN1A mRNA] (PMID 18242698)
- the compound promotes the reaction [lithocholic acid acetate results in increased expression of CDKN1A mRNA] (PMID 18242698)
- [the compound co-treated with lithocholic acid acetate] results in increased expression of ITGAM mRNA (PMID 18242698)
- 2-(2-amino-3-methoxyphenyl)-4H-1-benzopyran-4-one inhibits the reaction [the compound promotes the reaction [lithocholic acid acetate results in increased phosphorylation of and results in increased activity of MAPK1 protein]] (PMID 18242698)
- the compound promotes the reaction [lithocholic acid acetate results in increased phosphorylation of and results in increased activity of MAPK1 protein] (PMID 18242698)
- 2-(2-amino-3-methoxyphenyl)-4H-1-benzopyran-4-one inhibits the reaction [the compound promotes the reaction [lithocholic acid acetate results in increased phosphorylation of and results in increased activity of MAPK3 protein]] (PMID 18242698)
- the compound promotes the reaction [lithocholic acid acetate results in increased phosphorylation of and results in increased activity of MAPK3 protein] (PMID 18242698)
- the compound promotes the reaction [lithocholic acid acetate results in increased expression of PTGS1 mRNA] (PMID 18242698)
- [the compound co-treated with Vincristine] results in increased degradation of SQSTM1 protein (PMID 25672400)

Effects on cell and tissue processes:
- the compound analog inhibits the reaction [Sirolimus results in increased activation of protein kinase B activity], in MCF-7 Cells (PMID 23255002)
- the compound inhibits the reaction [Sirolimus results in increased activation of protein kinase B activity], in MCF-7 Cells (PMID 23255002)
- the compound inhibits the reaction [Sirolimus results in increased activation of protein kinase B activity], in Lung, Cell Line, Tumor (PMID 23255002)
- the compound promotes the reaction [Tubulin Modulators results in increased positive regulation of apoptotic process], in Plasma Cells, Cell Line, Tumor (PMID 25672400)
- the compound promotes the reaction [Vincristine results in increased positive regulation of apoptotic process], in Plasma Cells, Cell Line, Tumor (PMID 25672400)
- the compound results in increased positive regulation of apoptotic process, in Plasma Cells, Cell Line, Tumor (PMID 25672400)
- Tubulin Modulators promotes the reaction [the compound results in increased positive regulation of apoptotic process], in Plasma Cells, Cell Line, Tumor (PMID 25672400)
- Vincristine promotes the reaction [the compound results in increased positive regulation of apoptotic process], in Plasma Cells, Cell Line, Tumor (PMID 25672400)
- [the compound co-treated with Vincristine] results in increased positive regulation of autophagy, in Plasma Cells, Cell Line, Tumor (PMID 25672400)
- the compound analog promotes the reaction [Sirolimus results in decreased positive regulation of cell population proliferation], in MCF-7 Cells (PMID 23255002)
- the compound analog results in decreased positive regulation of cell population proliferation, in MCF-7 Cells (PMID 23255002)
- the compound promotes the reaction [Sirolimus results in decreased positive regulation of cell population proliferation], in MCF-7 Cells (PMID 23255002)
- the compound promotes the reaction [Sirolimus results in decreased positive regulation of cell population proliferation], in Lung, Cell Line, Tumor (PMID 23255002)
- Sirolimus promotes the reaction [the compound analog results in decreased positive regulation of cell population proliferation], in MCF-7 Cells (PMID 23255002)

Compound: cotylenin A (MeSH C423222)
